L-arginine degradation via AST pathway in Shigella flexneri

Class: Amino-acid degradation

Sub-pathway: L-glutamate and succinate from L-arginine
Step 1 of 5: Arginine N-succinyltransferase, gene astA (SF1479), UniProt Q83L52, EC 2.3.1.109
  succinyl-CoA + L-arginine = N(2)-succinyl-L-arginine + CoA + H(+) [RHEA:15185]
  Function: Catalyzes the transfer of succinyl-CoA to arginine to produce N(2)-succinylarginine.
  Evidence for the pathway: by sequence model
Step 4 of 5: N-succinylglutamate 5-semialdehyde dehydrogenase, gene astD (SF1479.1), UniProt Q7UCI7, EC 1.2.1.71
  N-succinyl-L-glutamate 5-semialdehyde + NAD(+) + H2O = N-succinyl-L-glutamate + NADH + 2 H(+) [RHEA:10812]
  Evidence for the pathway: by sequence model
Step 5 of 5: Succinylglutamate desuccinylase, gene astE (SF1482), UniProt Q7UCI6, EC 3.5.1.96
  N-succinyl-L-glutamate + H2O = L-glutamate + succinate [RHEA:15169]
  Cofactors: Zn(2+)
  Function: Transforms N(2)-succinylglutamate into succinate and glutamate.
  Evidence for the pathway: by sequence model
